RHEA:86231: 4 (E)-(indol-3-yl)acetaldehyde oxime + 3 O2 = indole acetonitrile oxide + 3 indole-3-acetaldehyde + 2 nitric oxide + nitrite + 2 H2O + H(+)

Left side:
- 4 x (E)-(indol-3-yl)acetaldehyde oxime [(E)-indol-3-ylacetaldehyde oxime]: CHEBI:17545; formula C10H10N2O, charge 0; SMILES O/N=C/Cc1c[nH]c2ccccc12
- 3 x O2 [dioxygen]: CHEBI:15379; formula O2, charge 0; SMILES O=O
Right side:
- indole acetonitrile oxide: CHEBI:746923; formula C10H8N2O, charge 0
- nitrite: CHEBI:16301; formula NO2, charge -1; SMILES O=N[O-]
- H(+) [hydron]: CHEBI:15378; formula H, charge 1; SMILES [H+]
- 3 x indole-3-acetaldehyde [indol-3-ylacetaldehyde]: CHEBI:18086; formula C10H9NO, charge 0; SMILES O=CCc1c[nH]c2ccccc12
- 2 x nitric oxide: CHEBI:16480; formula NO, charge 0; SMILES [N]=O
- 2 x H2O [water]: CHEBI:15377; formula H2O, charge 0; SMILES O
Status: preliminary, chemically balanced.
Comment: Model reaction based on indirect measurements

Literature: PMID:38102832
